A KEGG ortholog group

[Functional classification]
- KEGG Orthology (KO) > Brite Hierarchies > Protein families: genetic information processing > Ubiquitin system
- KEGG Orthology (KO) > Brite Hierarchies > Protein families: genetic information processing > DNA repair and recombination proteins
- Ubiquitin system > Ubiquitin ligases (E3) > Multi subunit type E3 > Cul8 complex > Target recognizing subunit
- DNA repair and recombination proteins > Eukaryotic type > DSBR (double strand breaks repair) > HR (homologous recombination) > Other HR factors

The ortholog described above: E3 ubiquitin-protein ligase substrate receptor MMS22
KEGG ortholog K26122
Symbol: MMS22

[Genes in model organisms]
- Saccharomyces cerevisiae (budding yeast): MMS22

[References]
- Araki Y et al. Budding yeast mcm10/dna43 mutant requires a novel repair pathway for viability. Genes Cells 8:465-80 (2003) PMID:12694535
